Regulated entity: SEPTIN3
Type: protein
Organism: Homo sapiens
Identifier: Q9UH03
Protein name: Neuronal-specific septin-3

Curated causal relations that act on it:
PRKG1 (cGMP-dependent protein kinase 1) up-regulates the activity of SEPTIN3 by phosphorylation at Ser91 (SQVSRKAsSWNREEK).
  Evidence (PMID 15107017; in vitro): Mutation of Ser-91 to Ala in recombinant Sept3 also abolished PKG phosphorylation, confirming that Ser-91 is the major site in vitro. Therefore Sept3 is phosphorylated on Ser-91 in nerve terminals and its phosphorylation may contribute to the regulation of its subcellular localization in neurons.